Pathway figure: The Cancer Stem Phenotype by Long Non-Coding RNAs
Paper: Regulation of the Cancer Stem Phenotype by Long Non-Coding RNAs. Jose Adan Gutierrez-Cruz, et al. Cells. 2022 Aug;11(15):2352. PMC9367355, F4
Text mining of the figure suggests these Homo sapiens genes: H19, CTNNB1, HDAC1, PHB2
Text mining of the figure suggests these Mus musculus genes: H19, Ctnnb1, Hdac1, Phb2

Caption: Role of lncRNAs in the regulation of the stem phenotype in colorectal cancer. (A) lncRNA H19 functions as a sponge by sequestering miR-141, a negative regulator of β-catenin mRNA, generating the activation of the WNT signaling pathway and increasing the proportion of ALDH cancer stem cells+, among other features. (B) Lnc34a recruits chromatin remodelers to the promoter region of miRNA-34a, blocking its expression. This allows cancer stem cells to self-renew.
